MetaCyc pathway: ubiquinol-6 biosynthesis from 4-hydroxybenzoate (eukaryotic)

10 reactions in ModelSEED biochemistry, ordered through shared intermediates.

1. rxn03894 | R05616 | 4-Hydroxybenzoate + all-trans-Hexaprenyl diphosphate => PPi + 3-Hexaprenyl-4-hydroxybenzoate | EC 2.5.1.-, 2.5.1.39
2. rxn26747 | RXN3O-58.c | NADPH + O2 + H+ + 3-Hexaprenyl-4-hydroxybenzoate => H2O + NADP + 3-Hexaprenyl-4,5-dihydroxybenzoate | EC 1.14.13.-
3. rxn03224 | S-adenosyl-L-methionine:3-hexaprenyl-4,5-dihydroxylate O-methyltransferase | S-Adenosyl-L-methionine + 3-Hexaprenyl-4,5-dihydroxybenzoate <=> S-Adenosyl-homocysteine + H+ + 3-Hexaprenyl-4-hydroxy-5-methoxybenzoate | EC 2.1.1.114
4. rxn04680 | R06866 | H+ + 3-Hexaprenyl-4-hydroxy-5-methoxybenzoate => CO2 + 2-Hexaprenyl-6-methoxyphenol | EC 4.1.1.-
5. rxn26734 | RXN3O-12.c | NADPH + O2 + H+ + 2-Hexaprenyl-6-methoxyphenol => H2O + NADP + 2-methoxy-6-all trans-hexaprenyl-2-methoxy-1,4-benzoquinol | EC 1.14.13.-
6. rxn22108 | RXN3O-54.c | S-Adenosyl-L-methionine + 2-methoxy-6-all trans-hexaprenyl-2-methoxy-1,4-benzoquinol <=> S-Adenosyl-homocysteine + H+ + 2-hexaprenyl-3-methyl-6-methoxy-1,4-benzoquinol | EC 2.1.1.201
7. rxn26751 | RXN3O-75.c | O2 + 2-hexaprenyl-3-methyl-6-methoxy-1,4-benzoquinol + Donor-H2 <=> H2O + 2-hexaprenyl-3-methyl-5-hydroxy-6-methoxy-1,4-benzoquinol + Acceptor | EC 1.14.-.-
8. rxn26731 | 3-demethylubiquinol-6 3-O-methyltransferase | S-Adenosyl-L-methionine + 2-hexaprenyl-3-methyl-5-hydroxy-6-methoxy-1,4-benzoquinol <=> S-Adenosyl-homocysteine + H+ + Ubiquinol-6 | EC 2.1.1.64
9. rxn09574 | RXN-9003.m | 4-Hydroxybenzoate + Farnesylfarnesylgeraniol <=> PPi + 3-Octaprenyl-4-hydroxybenzoate (5 repeating units) | EC 2.5.1.39
10. rxn42189 | unnamed reaction | O2 + 2 H+ + 3-Hexaprenyl-4-hydroxybenzoate + 2 Reduced-ferredoxins <=> H2O + 3-Hexaprenyl-4,5-dihydroxybenzoate + 2 Oxidized-ferredoxins | EC 1.14.15.M7

Classes: Ubiquinol Biosynthesis; Quinol and Quinone Biosynthesis; Cofactor, Prosthetic Group, Electron Carrier, and Vitamin Biosynthesis

Contained in: superpathway of ubiquinol-6 biosynthesis (eukaryotic)